Reaction: a tetrahydrofolate (MNXM13027) = L-methionyl-tRNAfmet (MNXM731229) + an N10-formyltetrahydrofolate (MNXM8615)
Not balanced or not checked.

The same reaction in each source database:
- ModelSEED: FORMYL-THF-GLU-N + L-methionyl-tRNAfmet = H+ + THF-GLU-N

Names: methionyl-tRNA formyltransferase
EC numbers: 2.1.2.9 (methionyl-tRNA formyltransferase)
Source identifiers: ModelSEED rxn46982
MetaNetX MNXR187195
